A compound

## Properties
Formula: C20H21NO4
Exact mass: 339.1471
Mol weight: 339.38

## Classification
Phytochemical compounds > Alkaloids > Alkaloids derived from tyrosine > Isoquinoline alkaloids
Natural toxins > Phytotoxins > Alkaloids > Isoquinoline alkaloids

This compound is Dicentrine.
KEGG compound C17426

## Cross-references
CAS: 517-66-8
PubChem: 96023776
KNApSAcK: C00025658
NIKKAJI: J9.429C
